Abi3 (MGI:MGI:1913860)
GO-CAM causal activity model. Organism: Mus musculus.

Annotated activities:
- Abi3 acts causally upstream of or within positive regulation of protein tyrosine kinase activity / not peptidyl-tyrosine phosphorylation (input Enah) [PMID 17101133]
- Abi3 acts causally upstream of or within regulation of cell migration [GO_REF:0000008]
Other statements:
- Abi3 (located in intracellular anatomical structure) [PMID 17101133]
- Abi3 (located in lamellipodium) [PMID 17101133]